KREMEN1: pathway-derived functional interactions
Reactome functional interaction network. Organism: Homo sapiens.

KREMEN1 is functionally linked, without direction, to [same complex, shared input] DKK1, LRP6.